Pathway figure: SFN in attenuating platelet dysfunction under HG conditions
Paper: Sulforaphane attenuates aldose reductase-mediated platelet dysfunction in high glucose-stimulated human platelets via downregulation of the Src/ROS/p53 signaling pathway. Xiaoyan Bi, et al. Front Nutr. 2025;12(NA). PMC12353706, F7
Possible Homo sapiens genes, matched automatically to the figure's text: AR, SRC, SFN

Caption: Proposed mechanism of SFN in attenuating platelet dysfunction under HG conditions. SFN alleviates HG-induced platelet mitochondrial dysfunction, apoptosis, and hyperreactivity primarily through suppression of AR activity. This inhibition downregulates the Src/ROS/p53 signaling pathway, ultimately protecting against hyperglycemia-associated atherothrombosis by normalizing platelet function
